Transcription factor: ct (cut)
Species: Drosophila melanogaster
Database: DroID transcription factor to gene interactions

Targets from REDfly-18-JAN-11 (1):
- ss (spineless)
